An enzyme class
Reactions measured:
- S-Adenosyl-L-methionine + TRIBOA glucoside <-> S-Adenosyl-L-homocysteine + DIMBOA glucoside

EC 2.1.1.241, 2,4,7-trihydroxy-1,4-benzoxazin-3-one-glucoside 7-O-methyltransferase (SABIO-RK enzyme)
Other names: S-adenosyl-L-methionine:(2R)-4,7-dihydroxy-3-oxo-3,4-dihydro-2H-1,4-benzoxazin-2-yl ?-D-glucopyranoside 7-O-methyltransferase
Class: Transferases > Transferring one-carbon groups > Methyltransferases